DVU1419 regulon
Desulfohalobium retbaense DSM 5692, RegPrecise 3

Regulator family: Fis
Regulator locus tag: Dret_2392
Regulog: DVU1419 - Desulfovibrionales
Regulator type: Transcription factor
Size: 3 genes in 1 operons
Method: comparative genomics reconstruction; positions are relative to the first gene's start codon

Regulated operons:
- Dret_2390-Dret_2391-Dret_2392. Site: TGTGCAGCGCATTGCACA at -153 (score 5.7). Genes: Dret_2390: zinc resistance-associated protein; Dret_2391: PAS/PAC sensor signal transduction histidine kinase; Dret_2392: two component, sigma54 specific, transcriptional regulator, Fis family.
